Quifenadine (INN)
KEGG drug D10230

Properties
* Formula: C20H23NO
* Exact mass: 293.178
* Mol weight: 293.4027

Efficacy
* Antiallergic

Targets
* HRH1

Pathways of the targets
* Neuroactive ligand-receptor interaction (hsa04080)
* Inflammatory mediator regulation of TRP channels (hsa04750)

Classification
* Anatomical Therapeutic Chemical (ATC) classification > R RESPIRATORY SYSTEM > R06 ANTIHISTAMINES FOR SYSTEMIC USE > R06A ANTIHISTAMINES FOR SYSTEMIC USE > R06AX Other antihistamines for systemic use > R06AX31 Quifenadine
* Target-based classification of drugs > G Protein-coupled receptors > Rhodopsin family > Histamine > HRH1

Comment
* ATC code: R06AX31

Cross-references
* CAS: 10447-39-9
* PubChem: 163312261
* ChEMBL: CHEMBL1187694
